uridine/cytidine kinase
Rhea reaction RHEA:16825

Enzyme classification: EC 2.7.1.48, uridine/cytidine kinase
Equation: uridine + ATP = UMP + ADP + H(+)
Left side:
- uridine: CHEBI:16704; formula C9H12N2O6, charge 0; SMILES O=c1ccn([C@@H]2O[C@H](CO)[C@@H](O)[C@H]2O)c(=O)[nH]1
- ATP [ATP(4−)]: CHEBI:30616; formula C10H12N5O13P3, charge -4; SMILES Nc1ncnc2c1ncn2[C@@H]1O[C@H](COP(=O)([O-])OP(=O)([O-])OP(=O)([O-])[O-])[C@@H](O)[C@H]1O
Right side:
- UMP [uridine 5'-monophosphate(2−)]: CHEBI:57865; formula C9H11N2O9P, charge -2; SMILES O=c1ccn([C@@H]2O[C@H](COP(=O)([O-])[O-])[C@@H](O)[C@H]2O)c(=O)[nH]1
- ADP [ADP(3−)]: CHEBI:456216; formula C10H12N5O10P2, charge -3; SMILES Nc1ncnc2c1ncn2[C@@H]1O[C@H](COP(=O)([O-])OP(=O)([O-])[O-])[C@@H](O)[C@H]1O
- H(+) [hydron]: CHEBI:15378; formula H, charge 1; SMILES [H+]
Reaction SMILES (left to right): O=C1C=CN([C@@H]2O[C@H](CO)[C@@H](O)[C@H]2O)C(=O)N1.NC1=NC=NC2=C1N=CN2[C@@H]1O[C@H](COP(=O)([O-])OP(=O)([O-])OP(=O)([O-])[O-])[C@@H](O)[C@H]1O>>O=C1C=CN([C@@H]2O[C@H](COP(=O)([O-])[O-])[C@@H](O)[C@H]2O)C(=O)N1.NC1=NC=NC2=C1N=CN2[C@@H]1O[C@H](COP(=O)([O-])OP(=O)([O-])[O-])[C@@H](O)[C@H]1O.[H+]
Status: approved, chemically balanced.
Gene Ontology function: GO:0004849 uridine kinase activity
Cross-references: EcoCyc URIDINEKIN-RXN; MetaCyc URIDINEKIN-RXN; KEGG R00964

Enzymes curated in Swiss-Prot (236 proteins, 220 organisms):
- Arabidopsis thaliana (Mouse-ear cress): UKL4, Uridine kinase-like protein 4 (O65583); UKL3, Uridine kinase-like protein 3 (Q8VYB2); UKL1, Uridine/cytidine kinase UKL1, chloroplastic (Q9FKS0; physiological direction left-to-right; experimental; PMID:21828290, PMID:31101721, PMID:31907295); UKL2, Uridine/cytidine kinase UKL1, chloroplastic (Q9LK34; physiological direction left-to-right; experimental; PMID:21828290, PMID:31101721, PMID:31907295); UKL5, Uridine kinase-like protein 5 (Q9LTY6)
- Beluga whale coronavirus (strain SW1) (BwCoV): ORF10, Uridine kinase P10 (B2BW43; physiological direction left-to-right; experimental; PMID:32690955)
- Homo sapiens (Human): UCK2, Uridine-cytidine kinase 2 (Q9BZX2; experimental; PMID:11306702, PMID:11494055, PMID:35583288); UCK1, Uridine-cytidine kinase 1 (Q9HA47; experimental; PMID:11306702); UCKL1, Uridine-cytidine kinase-like 1 (Q9NWZ5; experimental; PMID:35583288)
- Mus musculus (Mouse): Uck1, Uridine-cytidine kinase 1 (P52623; experimental; PMID:8951040); Uckl1, Uridine-cytidine kinase-like 1 (Q91YL3; by similarity); Uck2, Uridine-cytidine kinase 2 (Q99PM9; by similarity)
- Aeromonas hydrophila subsp. hydrophila (strain ATCC 7966 / DSM 30187 / BCRC 13018 / CCUG 14551 / JCM 1027 / KCTC 2358 / NCIMB 9240 / NCTC 8049): udk, Uridine kinase (A0KKF8; by sequence model)
- Aeromonas salmonicida (strain A449): udk, Uridine kinase (A4SML3; by sequence model)
- Aliivibrio fischeri (strain ATCC 700601 / ES114) (Vibrio fischeri): udk, Uridine kinase (Q5E3Z9; by sequence model)
- Aliivibrio fischeri (strain MJ11) (Vibrio fischeri): udk, Uridine kinase (B5FG51; by sequence model)
- Aliivibrio salmonicida (strain LFI1238) (Vibrio salmonicida (strain LFI1238)): udk, Uridine kinase (B6EIY7; by sequence model)
- Alkaliphilus metalliredigens (strain QYMF): udk, Uridine kinase (A6TR08; by sequence model)
- Anoxybacillus flavithermus (strain DSM 21510 / WK1): udk, Uridine kinase (B7GIU0; by sequence model)
- Bacillus anthracis: udk, Uridine kinase (Q81LK8; by sequence model)
- Bacillus anthracis (strain A0248): udk, Uridine kinase (C3P969; by sequence model)
- Bacillus anthracis (strain CDC 684 / NRRL 3495): udk, Uridine kinase (C3L5Y6; by sequence model)
- Bacillus cereus (strain 03BB102): udk, Uridine kinase (C1ESS5; by sequence model)
- Bacillus cereus (strain AH187): udk, Uridine kinase (B7HQD8; by sequence model)
- Bacillus cereus (strain AH820): udk, Uridine kinase (B7JP70; by sequence model)
- Bacillus cereus (strain ATCC 10987 / NRS 248): udk, Uridine kinase (Q730F4; by sequence model)
- Bacillus cereus (strain ATCC 14579 / DSM 31 / CCUG 7414 / JCM 2152 / NBRC 15305 / NCIMB 9373 / NCTC 2599 / NRRL B-3711): udk, Uridine kinase (Q817Z5; by sequence model)
- Bacillus cereus (strain B4264): udk, Uridine kinase (B7HE15; by sequence model)
- Bacillus cereus (strain G9842): udk, Uridine kinase (B7IYN4; by sequence model)
- Bacillus cereus (strain Q1): udk, Uridine kinase (B9IYE5; by sequence model)
- Bacillus cereus (strain ZK / E33L): udk, Uridine kinase (Q634G4; by sequence model)
- Bacillus cytotoxicus (strain DSM 22905 / CIP 110041 / 391-98 / NVH 391-98): udk, Uridine kinase (A7GT59; by sequence model)
- Bacillus licheniformis (strain ATCC 14580 / DSM 13 / JCM 2505 / CCUG 7422 / NBRC 12200 / NCIMB 9375 / NCTC 10341 / NRRL NRS-1264 / Gibson 46): udk, Uridine kinase (Q65GT3; by sequence model)
- Bacillus mycoides (strain KBAB4) (Bacillus weihenstephanensis): udk, Uridine kinase (A9VI01; by sequence model)
- Bacillus pumilus (strain SAFR-032): udk, Uridine kinase (A8FFL8; by sequence model)
- Bacillus subtilis (strain 168): udk, Uridine kinase (O32033)
- Bacillus thuringiensis (strain Al Hakam): udk, Uridine kinase (A0RIZ3; by sequence model)
- Bacillus thuringiensis subsp. konkukian (strain 97-27): udk, Uridine kinase (Q6HDE5; by sequence model)
- Bacillus velezensis (strain DSM 23117 / BGSC 10A6 / LMG 26770 / FZB42) (Bacillus amyloliquefaciens subsp. plantarum): udk, Uridine kinase (A7Z727; by sequence model)
- Borrelia duttonii (strain Ly): udk, Uridine kinase (B5RLM3; by sequence model)
- Borrelia garinii subsp. bavariensis (strain ATCC BAA-2496 / DSM 23469 / PBi) (Borreliella bavariensis): udk, Uridine kinase (Q662Z7; by sequence model)
- Borrelia hermsii (strain HS1 / DAH): udk, Uridine kinase (B2S1K4; by sequence model)
- Borrelia recurrentis (strain A1): udk, Uridine kinase (B5RQJ8; by sequence model)
- Borrelia turicatae (strain 91E135): udk, Uridine kinase (A1QYG8; by sequence model)
- Borreliella afzelii (strain PKo) (Borrelia afzelii): udk, Uridine kinase (Q0SPE9; by sequence model)
- Borreliella burgdorferi (strain ATCC 35210 / DSM 4680 / CIP 102532 / B31) (Borrelia burgdorferi): udk, Uridine kinase (Q59190)
- Borreliella burgdorferi (strain ZS7) (Borrelia burgdorferi): udk, Uridine kinase (B7J0V4; by sequence model)
- Bos taurus (Bovine): UCK1, Uridine-cytidine kinase 1 (Q0P5A4; by similarity)
- Brevibacillus brevis (strain 47 / JCM 6285 / NBRC 100599): udk, Uridine kinase (C0ZAS6; by sequence model)
- Caenorhabditis elegans: B0001.4, Probable uridine-cytidine kinase (Q17413)
- Chlamydia pneumoniae (Chlamydophila pneumoniae): udk, Uridine kinase (Q9Z7H0; by sequence model)
- Chloroflexus aggregans (strain MD-66 / DSM 9485): udk, Uridine kinase (B8G8N0; by sequence model)
- Chloroflexus aurantiacus (strain ATCC 29364 / DSM 637 / Y-400-fl): udk, Uridine kinase (B9LED5; by sequence model)
- Chloroflexus aurantiacus (strain ATCC 29366 / DSM 635 / J-10-fl): udk, Uridine kinase (A9WCC8; by sequence model)
- Clostridium botulinum (strain 657 / Type Ba4): udk, Uridine kinase (C3L140; by sequence model)
- Clostridium botulinum (strain Kyoto / Type A2): udk, Uridine kinase (C1FSX6; by sequence model)
- Clostridium botulinum (strain Langeland / NCTC 10281 / Type F): udk, Uridine kinase (A7GGE1; by sequence model)
- Clostridium botulinum (strain Loch Maree / Type A3): udk, Uridine kinase (B1KXA7; by sequence model)
- Clostridium botulinum (strain Okra / Type B1): udk, Uridine kinase (B1IJ68; by sequence model)
- Clostridium novyi (strain NT): udk, Uridine kinase (A0Q140; by sequence model)
- Clostridium perfringens (strain 13 / Type A): udk, Uridine kinase (Q8XJI6; by sequence model)
- Clostridium perfringens (strain ATCC 13124 / DSM 756 / JCM 1290 / NCIMB 6125 / NCTC 8237 / Type A): udk, Uridine kinase (Q0TPI4; by sequence model)
- Clostridium perfringens (strain SM101 / Type A): udk, Uridine kinase (Q0SS52; by sequence model)
- Clostridium tetani (strain Massachusetts / E88): udk, Uridine kinase (Q896E3; by sequence model)
- Cronobacter sakazakii (strain ATCC BAA-894) (Enterobacter sakazakii): udk, Uridine kinase (A7MHG8; by sequence model)
- Danio rerio (Zebrafish) (Brachydanio rerio): uck1, Uridine-cytidine kinase 1 (Q66I71; by similarity); uck2a, Uridine-cytidine kinase 2-A (Q7SYM0; by similarity); uck2b, Uridine-cytidine kinase 2-B (Q7ZV79; by similarity)
- Deinococcus deserti (strain DSM 17065 / CIP 109153 / LMG 22923 / VCD115): udk, Uridine kinase (C1CXN1; by sequence model)
- Deinococcus radiodurans (strain ATCC 13939 / DSM 20539 / JCM 16871 / CCUG 27074 / LMG 4051 / NBRC 15346 / NCIMB 9279 / VKM B-1422 / R1): udk, Uridine kinase (Q9RXZ5; by sequence model)
- Dictyostelium discoideum (Social amoeba): udkC, Uridine-cytidine kinase C (Q54R62); udkA, Uridine-cytidine kinase A (Q55EL3); udkB, Uridine-cytidine kinase B (Q8T154); udkD, Uridine-cytidine kinase D (Q9GNF0)
- Drosophila melanogaster (Fruit fly): Uck, Uridine-cytidine kinase (Q9VC99)
- Enterobacter sp. (strain 638): udk, Uridine kinase (A4WCB6; by sequence model)
- Erwinia tasmaniensis (strain DSM 17950 / CFBP 7177 / CIP 109463 / NCPPB 4357 / Et1/99): udk, Uridine kinase (B2VFR1; by sequence model)
- Escherichia coli (strain K12): udk, Uridine kinase (P0A8F4)
- Escherichia coli O157:H7: udk, Uridine kinase (P0A8F6; by sequence model)
- Escherichia coli O6:H1 (strain CFT073 / ATCC 700928 / UPEC): udk, Uridine kinase (P0A8F5)
- Escherichia fergusonii (strain ATCC 35469 / DSM 13698 / CCUG 18766 / IAM 14443 / JCM 21226 / LMG 7866 / NBRC 102419 / NCTC 12128 / CDC 0568-73): udk, Uridine kinase (B7LV30; by sequence model)
- Geobacillus kaustophilus (strain HTA426): udk, Uridine kinase (Q5KWV3; by sequence model)
- Geobacillus sp. (strain WCH70): udk, Uridine kinase (C5D4Y5; by sequence model)
- Geobacillus thermodenitrificans (strain NG80-2): udk, Uridine kinase (A4IR72; by sequence model)
- Haemophilus ducreyi (strain 35000HP / ATCC 700724): udk, Uridine kinase (Q7VL27; by sequence model)
- Haemophilus influenzae (strain 86-028NP): udk, Uridine kinase (Q4QP55; by sequence model)
- Haemophilus influenzae (strain ATCC 51907 / DSM 11121 / KW20 / Rd): udk, Uridine kinase (P44533)
- Haemophilus influenzae (strain PittEE): udk, Uridine kinase (A5UB17; by sequence model)
- Haemophilus influenzae (strain PittGG): udk, Uridine kinase (A5UFT8; by sequence model)
- Halalkalibacterium halodurans (strain ATCC BAA-125 / DSM 18197 / FERM 7344 / JCM 9153 / C-125) (Bacillus halodurans): udk, Uridine kinase (Q9KDD8; by sequence model)
- Halobacterium salinarum (strain ATCC 700922 / JCM 11081 / NRC-1) (Halobacterium halobium): udk, Uridine kinase (Q9HQC9; by sequence model)
- Histophilus somni (strain 129Pt) (Haemophilus somnus): udk, Uridine kinase (Q0I2Y9; by sequence model)
- Histophilus somni (strain 2336) (Haemophilus somnus): udk, Uridine kinase (B0UT65; by sequence model)
- Klebsiella pneumoniae subsp. pneumoniae (strain ATCC 700721 / MGH 78578): udk, Uridine kinase (A6TBG6; by sequence model)
- Klebsiella variicola (strain 342) (Klebsiella pneumoniae): udk, Uridine kinase (B5XPC8; by sequence model)
- Lactiplantibacillus plantarum (strain ATCC BAA-793 / NCIMB 8826 / WCFS1) (Lactobacillus plantarum): udk, Uridine kinase (Q88WR0; by sequence model)
- Lactobacillus helveticus (strain DPC 4571): udk, Uridine kinase (A8YU29; by sequence model)
- Lactobacillus johnsonii (strain CNCM I-12250 / La1 / NCC 533): udk, Uridine kinase (Q74KI9; by sequence model)
- Lactococcus lactis subsp. cremoris (strain MG1363): udk, Uridine kinase (A2RJB4; by sequence model)
- Lactococcus lactis subsp. cremoris (strain SK11): udk, Uridine kinase (Q02XK6; by sequence model)
- Lactococcus lactis subsp. lactis (strain IL1403) (Streptococcus lactis): udk, Uridine kinase (Q9CF21; by sequence model)
- Latilactobacillus sakei subsp. sakei (strain 23K) (Lactobacillus sakei subsp. sakei): udk, Uridine kinase (Q38VV6; by sequence model)
- Leuconostoc citreum (strain KM20): udk, Uridine kinase (B1MXP1; by sequence model)
- Ligilactobacillus salivarius (strain UCC118) (Lactobacillus salivarius): udk, Uridine kinase (Q1WTY6; by sequence model)
- Limosilactobacillus reuteri (strain DSM 20016) (Lactobacillus reuteri): udk, Uridine kinase (A5VKU8; by sequence model)
- Limosilactobacillus reuteri subsp. reuteri (strain JCM 1112) (Lactobacillus reuteri): udk, Uridine kinase (B2G882; by sequence model)
- Listeria innocua serovar 6a (strain ATCC BAA-680 / CLIP 11262): udk, Uridine kinase (Q92BL6; by sequence model)
- Listeria monocytogenes serotype 4a (strain HCC23): udk, Uridine kinase (B8DE13; by sequence model)
- Listeria monocytogenes serotype 4b (strain CLIP80459): udk, Uridine kinase (C1KVE4; by sequence model)
- Listeria monocytogenes serotype 4b (strain F2365): udk, Uridine kinase (Q71ZH3; by sequence model)
- Listeria monocytogenes serovar 1/2a (strain ATCC BAA-679 / EGD-e): udk, Uridine kinase (Q8Y727; by sequence model)
- Listeria welshimeri serovar 6b (strain ATCC 35897 / DSM 20650 / CCUG 15529 / CIP 8149 / NCTC 11857 / SLCC 5334 / V8): udk, Uridine kinase (A0AIU6; by sequence model)
- Macaca fascicularis (Crab-eating macaque) (Cynomolgus monkey): UCK1, Uridine-cytidine kinase 1 (Q4R4K2; by similarity)
- Macrococcoides caseolyticum (strain JCSC5402) (Macrococcus caseolyticus): udk, Uridine kinase (B9E6Y9; by sequence model)
- Mannheimia succiniciproducens (strain KCTC 0769BP / MBEL55E): udk, Uridine kinase (Q65S71; by sequence model)
- Mycoplasmoides genitalium (strain ATCC 33530 / DSM 19775 / NCTC 10195 / G37) (Mycoplasma genitalium): udk, Uridine kinase (P47622)
- Mycoplasmoides pneumoniae (strain ATCC 29342 / M129 / Subtype 1) (Mycoplasma pneumoniae): udk, Uridine kinase (P75217)
- Oceanobacillus iheyensis (strain DSM 14371 / CIP 107618 / JCM 11309 / KCTC 3954 / HTE831): udk, Uridine kinase (Q8EPT5; by sequence model)
- Pasteurella multocida (strain Pm70): udk, Uridine kinase (Q9CM85; by sequence model)
- Pectobacterium atrosepticum (strain SCRI 1043 / ATCC BAA-672) (Erwinia carotovora subsp. atroseptica): udk, Uridine kinase (Q6D7B4; by sequence model)
- Pectobacterium carotovorum subsp. carotovorum (strain PC1): udk, Uridine kinase (C6DCI6; by sequence model)
- Photorhabdus laumondii subsp. laumondii (strain DSM 15139 / CIP 105565 / TT01) (Photorhabdus luminescens subsp. laumondii): udk, Uridine kinase (Q7N6J4; by sequence model)
- Proteus mirabilis (strain HI4320): udk, Uridine kinase (B4ESY8; by sequence model)
- Psychromonas ingrahamii (strain DSM 17664 / CCUG 51855 / 37): udk, Uridine kinase (A1SUY9; by sequence model)
- Rattus norvegicus (Rat): Uck2, Uridine-cytidine kinase 2 (Q9QYG8; by similarity)
- Saccharomyces cerevisiae (strain ATCC 204508 / S288c) (Baker's yeast): URK1, Uridine kinase (P27515; physiological direction left-to-right; curator inference; PMID:2169608); DAS2, Putative uridine kinase DAS2 (Q12084)
- Salmonella agona (strain SL483): udk, Uridine kinase (B5EXV0; by sequence model)
- Salmonella choleraesuis (strain SC-B67): udk, Uridine kinase (Q57MN1; by sequence model)
- Salmonella dublin (strain CT_02021853): udk, Uridine kinase (B5FMU1; by sequence model)
- Salmonella enteritidis PT4 (strain P125109): udk, Uridine kinase (B5R0B5; by sequence model)
- Salmonella gallinarum (strain 287/91 / NCTC 13346): udk, Uridine kinase (B5RBW3; by sequence model)
- Salmonella heidelberg (strain SL476): udk, Uridine kinase (B4T9T4; by sequence model)
- Salmonella newport (strain SL254): udk, Uridine kinase (B4SXV3; by sequence model)
- Salmonella paratyphi A (strain AKU_12601): udk, Uridine kinase (B5BF73; by sequence model)
- Salmonella paratyphi A (strain ATCC 9150 / SARB42): udk, Uridine kinase (Q5PDX6; by sequence model)
- Salmonella paratyphi B (strain ATCC BAA-1250 / SPB7): udk, Uridine kinase (A9N7M0; by sequence model)
- Salmonella paratyphi C (strain RKS4594): udk, Uridine kinase (C0Q1G0; by sequence model)
- Salmonella schwarzengrund (strain CVM19633): udk, Uridine kinase (B4TNH9; by sequence model)
- Salmonella typhi: udk, Uridine kinase (P67409; by sequence model)
- Salmonella typhimurium (strain LT2 / SGSC1412 / ATCC 700720): udk, Uridine kinase (P67408; by sequence model)
- Schizosaccharomyces pombe (strain 972 / ATCC 24843) (Fission yeast): urk1, Uridine kinase (O74427); SPAC227.14, Putative uridine kinase C227.14 (Q9UTC5)
- Serratia proteamaculans (strain 568): udk, Uridine kinase (A8GC40; by sequence model)
- Shewanella amazonensis (strain ATCC BAA-1098 / SB2B): udk, Uridine kinase (A1S796; by sequence model)
- Shewanella baltica (strain OS155 / ATCC BAA-1091): udk, Uridine kinase (A3D5E3; by sequence model)
- Shewanella baltica (strain OS185): udk, Uridine kinase (A6WP54; by sequence model)
- Shewanella baltica (strain OS195): udk, Uridine kinase (A9L4F4; by sequence model)
- Shewanella baltica (strain OS223): udk, Uridine kinase (B8E960; by sequence model)
- Shewanella denitrificans (strain OS217 / ATCC BAA-1090 / DSM 15013): udk, Uridine kinase (Q12MJ0; by sequence model)
- Shewanella frigidimarina (strain NCIMB 400): udk, Uridine kinase (Q081H5; by sequence model)
- Shewanella halifaxensis (strain HAW-EB4): udk, Uridine kinase (B0TJ03; by sequence model)
- Shewanella oneidensis (strain ATCC 700550 / JCM 31522 / CIP 106686 / LMG 19005 / NCIMB 14063 / MR-1): udk, Uridine kinase (Q8EDX4; by sequence model)
- Shewanella pealeana (strain ATCC 700345 / ANG-SQ1): udk, Uridine kinase (A8H3V4; by sequence model)
- Shewanella piezotolerans (strain WP3 / JCM 13877): udk, Uridine kinase (B8CPI6; by sequence model)
- Shewanella putrefaciens (strain CN-32 / ATCC BAA-453): udk, Uridine kinase (A4Y7K6; by sequence model)
- Shewanella sp. (strain ANA-3): udk, Uridine kinase (A0KW26; by sequence model)
- Shewanella sp. (strain MR-4): udk, Uridine kinase (Q0HJN4; by sequence model)
- Shewanella sp. (strain MR-7): udk, Uridine kinase (Q0HVY0; by sequence model)
- Shewanella sp. (strain W3-18-1): udk, Uridine kinase (A1RIY2; by sequence model)
- Shigella flexneri: udk, Uridine kinase (P0A8F7)
- Sodalis glossinidius (strain morsitans): udk, Uridine kinase (Q2NUC7; by sequence model)
- Staphylococcus aureus (strain COL): udk, Uridine kinase (Q5HFF1; by sequence model)
- Staphylococcus aureus (strain JH1): udk, Uridine kinase (A6U280; by sequence model)
- Staphylococcus aureus (strain JH9): udk, Uridine kinase (A5ITD6; by sequence model)
- Staphylococcus aureus (strain MRSA252): udk, Uridine kinase (Q6GG92; by sequence model)
- Staphylococcus aureus (strain MSSA476): udk, Uridine kinase (Q6G8V8; by sequence model)
- Staphylococcus aureus (strain MW2): udk, Uridine kinase (P67412; by sequence model)
- Staphylococcus aureus (strain Mu3 / ATCC 700698): udk, Uridine kinase (A7X320; by sequence model)
- Staphylococcus aureus (strain Mu50 / ATCC 700699): udk, Uridine kinase (P67410; by sequence model)
- Staphylococcus aureus (strain N315): udk, Uridine kinase (P67411; by sequence model)
- Staphylococcus aureus (strain NCTC 8325 / PS 47): udk, Uridine kinase (Q2FXW6; by sequence model)
- Staphylococcus aureus (strain Newman): udk, Uridine kinase (A6QHF2; by sequence model)
- Staphylococcus aureus (strain USA300 / TCH1516): udk, Uridine kinase (A8Z4E9; by sequence model)
- Staphylococcus aureus (strain USA300): udk, Uridine kinase (Q2FGB5; by sequence model)
- Staphylococcus aureus (strain bovine RF122 / ET3-1): udk, Uridine kinase (Q2YT67; by sequence model)
- Staphylococcus carnosus (strain TM300): udk, Uridine kinase (B9DNJ4; by sequence model)
- Staphylococcus epidermidis (strain ATCC 12228 / FDA PCI 1200): udk, Uridine kinase (Q8CSB2; by sequence model)
- Staphylococcus epidermidis (strain ATCC 35984 / DSM 28319 / BCRC 17069 / CCUG 31568 / BM 3577 / RP62A): udk, Uridine kinase (Q5HNT9; by sequence model)
- Staphylococcus haemolyticus (strain JCSC1435): udk, Uridine kinase (Q4L6V8; by sequence model)
- Staphylococcus saprophyticus subsp. saprophyticus (strain ATCC 15305 / DSM 20229 / NCIMB 8711 / NCTC 7292 / S-41): udk, Uridine kinase (Q49Y49; by sequence model)
- Streptococcus agalactiae serotype III (strain NEM316): udk, Uridine kinase (Q8E5Y5; by sequence model)
- Streptococcus agalactiae serotype Ia (strain ATCC 27591 / A909 / CDC SS700): udk, Uridine kinase (Q3K1N1; by sequence model)
- Streptococcus agalactiae serotype V (strain ATCC BAA-611 / 2603 V/R): udk, Uridine kinase (Q8E0A8; by sequence model)
- Streptococcus equi subsp. equi (strain 4047): udk, Uridine kinase (C0M9M0; by sequence model)
- Streptococcus equi subsp. zooepidemicus (strain H70): udk, Uridine kinase (C0MCM8; by sequence model)
- Streptococcus equi subsp. zooepidemicus (strain MGCS10565): udk, Uridine kinase (B4U220; by sequence model)
- Streptococcus gordonii (strain Challis / ATCC 35105 / BCRC 15272 / CH1 / DL1 / V288): udk, Uridine kinase (A8AWT2; by sequence model)
- Streptococcus mutans serotype c (strain ATCC 700610 / UA159): udk, Uridine kinase (Q8DTG1; by sequence model)
- Streptococcus pneumoniae (strain 70585): udk, Uridine kinase (C1C7H7; by sequence model)
- Streptococcus pneumoniae (strain ATCC 700669 / Spain 23F-1): udk, Uridine kinase (B8ZQ77; by sequence model)
- Streptococcus pneumoniae (strain ATCC BAA-255 / R6): udk, Uridine kinase (P67414; by sequence model)
- Streptococcus pneumoniae (strain CGSP14): udk, Uridine kinase (B2IPS2; by sequence model)
- Streptococcus pneumoniae (strain Hungary19A-6): udk, Uridine kinase (B1IC10; by sequence model)
- Streptococcus pneumoniae (strain JJA): udk, Uridine kinase (C1CEH1; by sequence model)
- Streptococcus pneumoniae (strain P1031): udk, Uridine kinase (C1CKV4; by sequence model)
- Streptococcus pneumoniae (strain Taiwan19F-14): udk, Uridine kinase (C1CR90; by sequence model)
- Streptococcus pneumoniae serotype 19F (strain G54): udk, Uridine kinase (B5E4U6; by sequence model)
- Streptococcus pneumoniae serotype 2 (strain D39 / NCTC 7466): udk, Uridine kinase (Q04KA9; by sequence model)
- Streptococcus pneumoniae serotype 4 (strain ATCC BAA-334 / TIGR4): udk, Uridine kinase (P67413; by sequence model)
- Streptococcus pyogenes serotype M1: udk, Uridine kinase (P67415; by sequence model)
- Streptococcus pyogenes serotype M18 (strain MGAS8232): udk, Uridine kinase (Q8P0F8; by sequence model)
- Streptococcus pyogenes serotype M3 (strain ATCC BAA-595 / MGAS315): udk, Uridine kinase (P0DH36; by sequence model)
- Streptococcus pyogenes serotype M3 (strain SSI-1): udk, Uridine kinase (P0DH37; by sequence model)
- Streptococcus pyogenes serotype M49 (strain NZ131): udk, Uridine kinase (B5XM21; by sequence model)
- Streptococcus pyogenes serotype M5 (strain Manfredo): udk, Uridine kinase (A2RDZ9; by sequence model)
- Streptococcus pyogenes serotype M6 (strain ATCC BAA-946 / MGAS10394): udk, Uridine kinase (Q5XBI8; by sequence model)
- Streptococcus thermophilus (strain ATCC BAA-250 / LMG 18311): udk, Uridine kinase (Q5M3V0; by sequence model)
- Streptococcus thermophilus (strain ATCC BAA-491 / LMD-9): udk, Uridine kinase (Q03K46; by sequence model)
- Streptococcus thermophilus (strain CNRZ 1066): udk, Uridine kinase (Q5LZ98; by sequence model)
- Streptococcus uberis (strain ATCC BAA-854 / 0140J): udk, Uridine kinase (B9DSN2; by sequence model)
- Thermus thermophilus (strain ATCC 27634 / DSM 579 / HB8): udk, Uridine kinase (Q5SKR5; by sequence model)
- Thermus thermophilus (strain ATCC BAA-163 / DSM 7039 / HB27): udk, Uridine kinase (Q72L53; by sequence model)
- Tolumonas auensis (strain DSM 9187 / NBRC 110442 / TA 4): udk, Uridine kinase (C4LEX3; by sequence model)
- Ureaplasma parvum serovar 3 (strain ATCC 27815 / 27 / NCTC 11736): udk, Uridine kinase (B1AIX1; by sequence model)
- Ureaplasma parvum serovar 3 (strain ATCC 700970): udk, Uridine kinase (Q9PQF9; by sequence model)
- Ureaplasma urealyticum serovar 10 (strain ATCC 33699 / Western): udk, Uridine kinase (B5ZBE2; by sequence model)
- Vibrio atlanticus (strain LGP32) (Vibrio splendidus (strain Mel32)): udk, Uridine kinase (B7VLX0; by sequence model)
- Vibrio campbellii (strain ATCC BAA-1116): udk, Uridine kinase (A7MVE7; by sequence model)
- Vibrio cholerae serotype O1 (strain ATCC 39315 / El Tor Inaba N16961): udk, Uridine kinase (Q9KT67; by sequence model)
- Vibrio parahaemolyticus serotype O3:K6 (strain RIMD 2210633): udk, Uridine kinase (Q87N09; by sequence model)
- Vibrio vulnificus (strain CMCP6): udk, Uridine kinase (Q8D8F4; by sequence model)
- Vibrio vulnificus (strain YJ016): udk, Uridine kinase (Q7MM12; by sequence model)
- Xenopus laevis (African clawed frog): uck1-b, Uridine-cytidine kinase 1-B (Q6GPD9; by similarity); uck1-a, Uridine-cytidine kinase 1-A (Q6PA79; by similarity)
- Xenopus tropicalis (Western clawed frog) (Silurana tropicalis): uck2, Uridine-cytidine kinase 2 (B1H116; by similarity)
- Yersinia enterocolitica serotype O:8 / biotype 1B (strain NCTC 13174 / 8081): udk, Uridine kinase (A1JTX4; by sequence model)
- Yersinia pestis: udk, Uridine kinase (Q8ZFZ9; by sequence model)
- Yersinia pestis (strain Pestoides F): udk, Uridine kinase (A4TKM7; by sequence model)
- Yersinia pestis bv. Antiqua (strain Angola): udk, Uridine kinase (A9R2M5; by sequence model)
- Yersinia pestis bv. Antiqua (strain Antiqua): udk, Uridine kinase (Q1C9T6; by sequence model)
- Yersinia pestis bv. Antiqua (strain Nepal516): udk, Uridine kinase (Q1CGU6; by sequence model)
- Yersinia pseudotuberculosis serotype I (strain IP32953): udk, Uridine kinase (Q66C70; by sequence model)
- Yersinia pseudotuberculosis serotype IB (strain PB1/+): udk, Uridine kinase (B2JZK5; by sequence model)
- Yersinia pseudotuberculosis serotype O:1b (strain IP 31758): udk, Uridine kinase (A7FJJ4; by sequence model)
- Yersinia pseudotuberculosis serotype O:3 (strain YPIII): udk, Uridine kinase (B1JPY6; by sequence model)

Literature: PMID:29866806, PMID:15130468, PMID:12694191, PMID:5782006
